Pathway figure: Calcium (or Ca2+) signaling pathway in T
Paper: The reference genome and transcriptome of the limestone langur, Trachypithecus leucocephalus, reveal expansion of genes related to alkali tolerance. Tengcheng Que, et al. BMC Biol. 2021;19:67. PMC8034193, Fig. 4
Candidate Homo sapiens genes, from OCR of the figure and alias matching: MCU, PLN, SLC25A4, CAV2, HRC, CALM2, TRDN, CCKBR, BCR, PI3

Caption: The calcium (or Ca2+) signaling pathway in T. leucocephalus. The expression of genes in the calcium signaling pathway is indicated with different colors. Red denotes significant gene family expansion, and orange denotes nonsignificant gene family expansion. Green denotes expression in the signal of 12 transcriptome samples. White denotes no expression in the signal of 12 transcriptome samples
